DEPDC1 (Homo sapiens): relations recorded in Comparative Toxicogenomics Database
This database curates links between chemicals and genes. Its gene-to-gene pairs are inferred by rule, often only because both genes are linked to the same chemical, so the cited papers may not show a direct effect.

DEPDC1 has its expression controlled by ESR1 [PMID 18310284]; ESR2 [PMID 18310284]; INS [PMID 28628672]; NOG [PMID 27188386].
DEPDC1 is affected by 17beta-estradiol [PMID 19167446]; 17beta-hydroxy-5alpha-androstan-3-one [PMID 29581250]; 2,3,7,8-tetrachlorodibenzodioxine [PMID 20106945, 22574217, 32109520, 33387578]; 2-palmitoylglycerol [PMID 37199045]; 3-isobutyl-1-methyl-7H-xanthine [PMID 28628672]; 4,4'-sulfonyldiphenol [PMID 31601247]; Arsenic Trioxide [PMID 22521957, 26705709]; Copper [PMID 20971185]; Dasatinib [PMID 20579391]; Enterolactone [PMID 19167446]; FR900359 [PMID 37730182]; N-Nitrosopyrrolidine [PMID 32234424]; Resveratrol [PMID 19167446]; S-(1,2-dichlorovinyl)-L-cysteine [PMID 35811015]; Silver [PMID 28959546]; acrylamide [PMID 32763439]; aflatoxin B1 [PMID 20106945, 27153756, 31555880, 32234424]; aflatoxin M1 [PMID 30928695]; all-trans-retinoic acid [PMID 33167477]; azathioprine [PMID 22623647]; azoxystrobin [PMID 33512557]; benzene [PMID 21843810]; benzo[a]pyrene [PMID 21632981, 31555880]; benzo[a]pyrene diol epoxide I [PMID 20018196, 20382639]; bis(2-chloroethyl) sulfide [PMID 25102026].
DEPDC1 is affected by bisphenol A [PMID 25181051, 28628672, 29275510]; butanal [PMID 26079696]; calcitriol [PMID 21592394]; cisplatin [PMID 27594783]; cobalt dichloride [PMID 19376846]; copper(II) sulfate [PMID 19549813]; coumestrol [PMID 18310284, 19167446]; cyclosporin A [PMID 20106945, 21632981, 25562108]; dexamethasone [PMID 28628672]; diallyl trisulfide [PMID 34995734]; dicrotophos [PMID 28302478]; diethylstilbestrol [PMID 36621641]; dimethylarsinous acid [PMID 23876855]; dorsomorphin [PMID 27188386]; doxorubicin [PMID 29803840, 30031762]; folic acid [PMID 24657277]; formaldehyde [PMID 23649840]; indometacin [PMID 28628672]; leflunomide [PMID 28988120]; lipopolysaccharide [PMID 35811015]; lucanthone [PMID 21148553]; methapyrilene [PMID 31555880]; methotrexate [PMID 24657277]; methyl methanesulfonate [PMID 23649840]; nobiletin [PMID 23321314].
DEPDC1 is affected by paracetamol [PMID 25458485, 29067470, 33387578]; pentanal [PMID 26079696]; perfluorononanoic acid [PMID 32588087]; progesterone [PMID 21795739]; propanal [PMID 26079696]; quercetin [PMID 21632981]; rotenone [PMID 28374803, 33512557]; sodium arsenite [PMID 17998272, 20371982, 29301061]; sulforaphane [PMID 31838189]; sunitinib [PMID 31533062]; temozolomide [PMID 31758290]; testosterone [PMID 21592394]; trichostatin A [PMID 26272509, 27188386, 28542535]; valproic acid [PMID 17292431, 23179753, 25979313]; zoledronic acid [PMID 24714768].